Vigabatrin
Sus scrofa, Comparative Toxicogenomics Database, MeSH D020888

Effects on cell and tissue processes:
- [Bungarotoxins affects metabolic process] which results in decreased abundance of Vigabatrin, in Serum (PMID 34343594)
